ERCC6L2: pathway-derived functional interactions
Reactome functional interaction network. Organism: Homo sapiens.

ERCC6L2 is acted on by [expression control] BRCA1.